negative regulation of neutrophil clearance enabled by sema3fa Drer and sema3fb Drer
Organism: Danio rerio
Type: Gene Ontology causal activity model

Activities:
1. activity of sema3fa [PMID 32191647]
   is causally upstream of or within neutrophil clearance [PMID 32191647]
2. activity of sema3fb [PMID 32191647]
   is causally upstream of or within neutrophil clearance [PMID 32191647]
Other statements:
- molecular_function
- neutrophil clearance
- sema3fa
- sema3fb

Gene products: sema3fa, sema3fb